Organism: Wigglesworthia glossinidia brevipalpis

Sub-pathway: L-serine from 3-phospho-D-glycerate
Step 2 of 3: Phosphoserine aminotransferase, gene serC (WIGBR4860), UniProt Q8D268, EC 2.6.1.52
  O-phospho-L-serine + 2-oxoglutarate = 3-phosphooxypyruvate + L-glutamate [RHEA:14329]
  4-(phosphooxy)-L-threonine + 2-oxoglutarate = (R)-3-hydroxy-2-oxo-4-phosphooxybutanoate + L-glutamate [RHEA:16573]
  Cofactors: pyridoxal 5'-phosphate
  Location: Cytoplasm
  Function: Catalyzes the reversible conversion of 3-phosphohydroxypyruvate to phosphoserine and of 3-hydroxy-2-oxo-4-phosphonooxybutanoate to phosphohydroxythreonine.
  Evidence for the pathway: by sequence model

Pathway: L-serine biosynthesis (amino-acid biosynthesis) in Wigglesworthia glossinidia brevipalpis.
